ModelSEED biochemistry: reactions without an EC number (Primary Database) (part 42 of 108)

21104 reactions.

O2 + 2 H+ + cis-octadec-9-enoyl-coa + 2 FERROCYTOCHROME-B5 <=> H2O + 2 FERRICYTOCHROME-B5 + 12-hydroxy-9-octadecenoyl-CoA
  oleoyl-CoA 12-hydroxylase, rxn47352; MetaCyc RXN-14487
beta-Glucogallin + 2-O-digalloyl-1,3,4,6-tetra-O-beta-D-galloylglucose <=> D-Glucose + 2,3-O-digalloyl-1,4,6-tri-O-beta-D-galloylglucose
  unnamed reaction, rxn47353; dG'0 4.5 +/- 0.6 kcal/mol (eQuilibrator); MetaCyc RXN-8724
Acceptor + (3S,5R)-carbapenam <=> 1-Carbapen-2-em-3-carboxylic acid + Donor-H2
  unnamed reaction, rxn47354; MetaCyc RXN-8952; not balanced as written (CPDFORMERROR)
1,4,5-trihydroxy-delta2,3-protoilludene + Orsellinyl-ArmB <=> ACP + melleolide F
  unnamed reaction, rxn47355; MetaCyc RXN-18829; not balanced as written (MI:C:-3/H:-4/N:-1/O:-1/R:-1|CI:-2)
H2O + Alkyl-enyl-acyl-gly-P-EtOH-amines <=> 1-Alkenylglycerophosphoethanolamines + Fatty-Acids
  unnamed reaction, rxn47356; MetaCyc RXN-17735
13(S)-HPODE => H2O + (11Z)-etheroleate
  unnamed reaction, rxn47357; MetaCyc RXN-19665
CPD-19723 <=> CPD-19724
  unnamed reaction, rxn47362; MetaCyc RXN-18350
H+ + ETR-Quinones + NADH-P-OR-NOP <=> ETR-Quinols + NAD-P-OR-NOP
  unnamed reaction, rxn47364; MetaCyc NQOR-RXN
H2O + ATP + Maltodextrins <=> Phosphate + AMP
  unnamed reaction, rxn47367; MetaCyc RXN-12201; not balanced as written (MI:C:-18/H:-32/O:-19/P:-1/R:-1)
2-hydroxyethyl-CoM <=> CoM + Ethylene oxide
  unnamed reaction, rxn47368; MetaCyc RXN-17582
H+ + 3-carboxy-8-(methylsulfanyl)-2-oxooctanoate => CO2 + 8-Methylthio-2-octanoic acid
  unnamed reaction, rxn47369; MetaCyc RXN-18205
2-Oxoglutarate + dTDP-3-amino-2,3,6-trideoxy-D-threo-hexopyranos-4-ulose <=> L-Glutamate + dTDP-3,4-dioxo-2,6-dideoxy-D-glucose
  unnamed reaction, rxn47370; dG'0 -6.4 +/- 0.6 kcal/mol (eQuilibrator); MetaCyc RXN-15233
H2O + ATP + Co2-MtbC-Proteins + Reduced-ferredoxins <=> ADP + Phosphate + H+ + MtbC-Proteins + Oxidized-ferredoxins
  unnamed reaction, rxn47371; MetaCyc RXN-12916; not balanced as written (MI:-:1)
H2O + Glyoxalate + Propionyl-CoA <=> CoA + H+ + beta-erythro-methylmalate
  unnamed reaction, rxn47372; MetaCyc RXN-18333
(Z)-11-octadecenoic acylglycerol 3-phosphate + (Z)-11-octadecenoic acyl-CoA <=> CoA + 1,2-(11Z-octadecenoyl)-sn-glycerol-3-phosphate
  unnamed reaction, rxn47373; dG'0 -0.3 +/- 0.6 kcal/mol (eQuilibrator); MetaCyc RXN-17011
(-)-dehydrodiconiferyl acid aldehyde gem-diol => H2O + (-)-DCA-CL
  unnamed reaction, rxn47374; MetaCyc RXN-18022
2-(2,4-dichloro-5-oxofuran-2-yl)propanoate <=> H+ + Cl- + 2-Chloro-5-methyl-cis-dienelactone
  unnamed reaction, rxn47375; MetaCyc RXN-17090
NAD + 4-Phosphoerythronate <=> NADH + H+ + (2R)-2-hydroxy-3-oxo-4-(phosphonatooxy)butanoate
  unnamed reaction, rxn47376; dG'0 6.4 +/- 0.3 kcal/mol (eQuilibrator); MetaCyc RXN-18598; Rhea 52412, 52413, 52414, 52415
dTDP-D-forosamine + (2R,3aS,5aR,5bS,9S,13S,14R,16aS,16bR)-9-ethyl-13-hydroxy-14-methyl-2-{[(3R,4R,5S,6S)-3,4,5-trimethoxy-6-methyloxan-2-yl]oxy}-1H,2H,3H,3aH,5aH,5bH,6H,7H,9H,10H,11H,12H,13H,14H,15H,16aH,16bH-as-indaceno[3,2-d]oxacyclododecane-7,15-dione <=> H+ + dTDP + Spinosyn A
  unnamed reaction, rxn47377; dG'0 -4.8 +/- 0.7 kcal/mol (eQuilibrator); MetaCyc RXN-13634
Acceptor + 3,4-didehydroisozeaxanthin <=> 3,4,3',4'-tetradehydroisozeaxanthin + Donor-H2
  3,4-didehydroisoxanthin desaturase, rxn47378; MetaCyc RXN-16412; not balanced as written (CPDFORMERROR)
Donor-H2 + (2E,6E,10E,14E,18E)-lycopapentaene <=> Acceptor + (2E,10E,14E,18E)-lycopatetraene
  unnamed reaction, rxn47379; MetaCyc RXN-19162; not balanced as written (CPDFORMERROR)
Acceptor + R,S-hydrobupropion <=> Bupropion + Donor-H2
  unnamed reaction, rxn47380; MetaCyc RXN66-183; not balanced as written (CPDFORMERROR)
H2O + 6-aminohexanoate oligomer <=> Epsilcapramine
  unnamed reaction, rxn47381; MetaCyc RXN-14377; not balanced as written (MI:C:-18/H:-32/N:-2/O:-4/R:-1|CI:1)
UDP-glucose + glucosyl 3-quercetin <=> UDP + H+ + quercetin-3-gentiobioside
  quercetin-3-glucoside 1,6-glucosyltransferase, rxn47382; dG'0 -3.0 +/- 0.6 kcal/mol (eQuilibrator); MetaCyc RXN-13797
S-Adenosyl-L-methionine + Kaempferide <=> S-Adenosyl-homocysteine + H+ + 7,4'-dimethylkaempferol
  unnamed reaction, rxn47383; MetaCyc RXN-13936
GDP + alpha-colitosyl-(1->2)-beta-D-galactosyl-(1->3)-N-acetyl-D-glucosamine => Lacto-N-biose + GDP-L-colitose
  unnamed reaction, rxn47384; MetaCyc RXN-17516; not balanced as written (MI:C:55/H:87/O:6/P:2|CI:-3)
ATP + Ornithine + CPD-17732 <=> ADP + Phosphate + H+ + CPD-17733
  unnamed reaction, rxn47385; MetaCyc RXN-16500
H2O + 4,15-diacetylnivalenol <=> Acetate + H+ + 4-acetylnivalenol
  4,15-diacetylnivalenol 15-esterase, rxn47386; MetaCyc RXN-17054
Arsenate + Purine-Ribonucleosides <=> Purine-Bases
  unnamed reaction, rxn47387; MetaCyc RXN-7001; not balanced as written (MI:As:-1/C:-5/H:-10/O:-8|CI:2)
CMP-N-acetylneuraminate + D-Gal-NAc--Glycoproteins <=> CMP + H+ + Sialyl-Tn-Antigen
  unnamed reaction, rxn47388; MetaCyc RXN-18288
GSH + Glycylglycine <=> Cys-Gly + gamma-L-Glu-Gly-Gly
  unnamed reaction, rxn47389; MetaCyc RXN-18092
L-Cysteine-Desulfurases + 1-(5-O-phospho-beta-D-ribofuranosyl)-5-(sulfanylcarbonyl)pyridin-1-ium-3-carbonyl adenylate <=> AMP + H+ + CPD-20517
  unnamed reaction, rxn47390; MetaCyc RXN-19048
O2 + PEPTIDE-TRYPTOPHAN + PROT-CYS <=> 4 H+ + CTQ
  unnamed reaction, rxn47391; MetaCyc RXN-16452; not balanced as written (CI:4)
O2 + Vernolic acid + Reduced flavin <=> H2O + H+ + 9,10-12,13-Diepoxyoctadecanoate + Flavin
  unnamed reaction, rxn47392; MetaCyc RXN-12136
O2 + Reduced flavin + 11alpha,30-dihydroxy-beta-amyrin <=> 2 H2O + H+ + Flavin + 30-hydroxy-11-oxo-beta-amyrin
  unnamed reaction, rxn47393; MetaCyc RXN-13491
O2 + 6 H+ + 2R-3S-Flavan-3-O-glucosides + 2R-3R-Flavan-3-O-glucosides <=> 2 H2O + 2 beta-D-Glucose + PA-N
  unnamed reaction, rxn47395; MetaCyc RXN-10691; not balanced as written (CI:-6)
O2 + Reduced flavin + N1-hydroxy-roquefortine C <=> 2 H2O + H+ + Flavin + roquefortine L
  unnamed reaction, rxn47397; MetaCyc RXN-16142
Glycerol-3-phosphate + 16-carboxy-hexadecanoyl-CoA <=> CoA + 1-lyso-2-C16:0-alpha,omega-dicaboxyl-phosphatidic acid
  unnamed reaction, rxn47400; dG'0 2.0 +/- 0.6 kcal/mol (eQuilibrator); MetaCyc RXN-13735
GTP + dTMP <=> GDP + dTDP
  unnamed reaction, rxn47401; dG'0 -0.2 +/- 1.6 kcal/mol (dGPredictor); MetaCyc RXN-17141; Rhea 62140, 62141, 62142, 62143
(1R,10aS)-1,4,10,10a-tetrahydrophenazine-1-carboxylate <=> (1R)-1,4,5,10-tetrahydrophenazine-1-carboxylate
  unnamed reaction, rxn47402; MetaCyc RXN-17692; Rhea 49944, 49945, 49946, 49947
O2 + NH3 + H+ + 2 e- <=> H2O + Hydroxylamine
  unnamed reaction, rxn47404; MetaCyc RXN-13582, RXN-15862; not balanced as written (MI:R:-2|CI:-2)
O2 + H+ + Cl- + FADH2 + 8-Demethylnovobiocic acid => 2 H2O + FAD + Chlorobiocic acid
  unnamed reaction, rxn47405; MetaCyc RXN-14684
NADH + O2 + H+ + Acetone => H2O + NAD + Acetol
  unnamed reaction, rxn47406; MetaCyc RXN-17569; Rhea 55788, 55789, 55790, 55791
O2 + Reduced flavin + 30-hydroxy-beta-amyrin <=> 2 H2O + H+ + Flavin + 30-oxo-beta-amyrin
  unnamed reaction, rxn47407; MetaCyc RXN-19712
O2 + Reduced flavin + Marneral <=> H2O + H+ + Flavin + 23-hydroxymarneral
  unnamed reaction, rxn47408; MetaCyc RXN-19693
S-Adenosyl-L-methionine + 3,7,3',5'-tetramethylmyricetin <=> S-Adenosyl-homocysteine + H+ + 3,7,3',4',5'-pentamethylmyricetin
  3,7,3',5'-tetramethylmyricetin 4'-methyltransferase, rxn47410; MetaCyc RXN-13924
Pyruvate + L-Homophenylalanine <=> L-Alanine + 2-Oxo-4-phenylbutyric acid
  unnamed reaction, rxn47411; dG'0 -1.7 +/- 0.5 kcal/mol (eQuilibrator); MetaCyc RXN-14467
O2 + 2 H+ + Calcitetrol + 2 Reduced-adrenal-ferredoxins <=> 2 H2O + 2 Oxidized-adrenal-ferredoxins + (1S)-1,25-dihydroxy-24-oxocalciol
  unnamed reaction, rxn47412; MetaCyc RXN-14052
S-CD-Apo-SP-Complex <=> CD-S-SP-Complex
  unnamed reaction, rxn47413; MetaCyc RXN-14384; not balanced as written (CPDFORMERROR)
ATP + L-Proline + ACP <=> PPi + AMP + PigG-L-proline
  unnamed reaction, rxn47414; MetaCyc RXN-15779; not balanced as written (MI:C:3/H:4/N:1/O:1/R:1|CI:2)
H2O + 9-methylthiononylhydroximoyl-cysteinylglycine <=> Glycine + S-9-methylthiononylhydroximoyl-L-cysteine
  unnamed reaction, rxn47415; dG'0 -2.4 +/- 0.6 kcal/mol (eQuilibrator); MetaCyc RXN-19587
3,6-dichloro-3a-methyl-dihydro-3H-furo[3,2-b]furan-2,5-dione => H+ + 2,5-dichloro-3-methyl-muconolactone
  unnamed reaction, rxn47416; MetaCyc RXN-10105
H2O + Glycine + GTP + Acceptor + METHYLENE-THF-GLU-N + tRNA-uridine34 <=> Phosphate + GDP + 2 H+ + 5-carbo-me-ami-me-ur-34-tRNALeu + Donor-H2 + DIHYDROFOLATE-GLU-N
  unnamed reaction, rxn47418; MetaCyc RXN0-7068; not balanced as written (CPDFORMERROR)
NAD + galacturonate <=> NADH + H+ + 1,5-galactarolactone
  unnamed reaction, rxn47419; dG'0 -2.2 +/- 0.5 kcal/mol (eQuilibrator); MetaCyc URONATE-DEHYDROGENASE-RXN; Rhea 22404, 22405, 22406, 22407
O2 + 2 H+ + 5beta-Cholestane-3alpha,7alpha-diol + 2 Reduced-adrenal-ferredoxins <=> H2O + (25R)-5beta-cholestane-3alpha,7alpha,26-triol + 2 Oxidized-adrenal-ferredoxins
  5beta-cholestane-3alpha,7alpha-diol 26-hydroxylase, rxn47421; MetaCyc RXN-9842
H+ + Bis(3-aminopropyl)amine + 2,3-dihydroxybenzoate-VibB <=> ACP + DHB-NSPD
  unnamed reaction, rxn47422; MetaCyc RXN-10990; not balanced as written (CI:-1)
O2 + Aromadendrin + Reduced flavin <=> H2O + H+ + Taxifolin + Flavin
  unnamed reaction, rxn47424; MetaCyc RXN-525
H2O + Glc2Man9GlcNAc2-proteins <=> alpha-D-Glucose + GlcMan9GlcNAc2-proteins
  unnamed reaction, rxn47425; MetaCyc RXN-18907
H2O + CPD0-2351 <=> CPD0-2354 + Ribonucleoside-Monophosphates
  unnamed reaction, rxn47427; MetaCyc RXN0-4222; not balanced as written (CPDFORMERROR)
NADP + tetrahydrogeranylgeranyl bacteriochlorophyllide b <=> NADPH + H+ + dihydrogeranylgeranyl bacteriochlorophyllide b
  unnamed reaction, rxn47428; MetaCyc RXN-17484
4-Hydroxy-benzylalcohol + 2 Oxidized-Azurins <=> 2 H+ + p-Hydroxybenzaldehyde + 2 Reduced-Azurins
  unnamed reaction, rxn47429; MetaCyc RXN-16205; not balanced as written (CI:2)
O2 + D-Glucose => H2O2 + Gluconolactone
  unnamed reaction, rxn47432; MetaCyc RXN-17229
NADPH + O2 + H+ + deoxynortryptoquialanone => H2O + NADP + tryptoquialanone
  unnamed reaction, rxn47433; MetaCyc RXN-16589
DMAPP + hapalindole G <=> PPi + ambiguine A
  unnamed reaction, rxn47434; MetaCyc RXN-19276
Donor-H2 + 2-formylphenyl beta-D-glucopyranoside <=> Salicin + Acceptor
  unnamed reaction, rxn47435; MetaCyc RXN-18822; not balanced as written (CPDFORMERROR)
Adenosylcobinamide-GDP + 2-methyladenine ribotide phosphate <=> H+ + GMP + Coalpha-[alpha-(2-methyladenin-9-yl)]-Cobeta-adenosylcobamide 5'-phosphate
  unnamed reaction, rxn47436; MetaCyc RXN-19318
NADP + IM-2-type-lactones <=> NADPH + H+ + A-factor-type-lactones
  unnamed reaction, rxn47437; MetaCyc RXN-18656
2 Fe+3 + Pulcherriminic acid <=> H+ + pulcherrimin
  unnamed reaction, rxn47438; MetaCyc RXN-14311
H2O + pravastatin lactone => H+ + pravastatin acid
  unnamed reaction, rxn47439; dG'0 -7.7 +/- 0.8 kcal/mol (eQuilibrator); MetaCyc RXN-15720
beta-Carotene + 2 Acceptor <=> beta,chi-carotene + 2 Donor-H2
  unnamed reaction, rxn47440; MetaCyc RXN-10648; not balanced as written (CPDFORMERROR)
3-benzyl-3,6 -disulfide-6-(hydroxymethyl)-DKP => N-desmethyl-gliotoxin
  unnamed reaction, rxn47443; MetaCyc RXN-15685; not balanced as written (MI:O:1)
O2 + Formononetin + Reduced flavin <=> H2O + H+ + Calycosin + Flavin
  unnamed reaction, rxn47444; MetaCyc RXN-3762
H2O + Man6-GlcNAc2-protein-A12B2 <=> beta-D-Mannose + Mannosyl5-N-Glycans
  unnamed reaction, rxn47446; MetaCyc RXN-18921
Sucrose + 1F-beta-D-Fructosylsucrose <=> D-Glucose + 1,6-kestotetraose
  unnamed reaction, rxn47450; dG'0 -1.1 +/- 0.6 kcal/mol (eQuilibrator); MetaCyc RXN-1804
H+ + Malonyl-CoA + Acyl-[acyl-carrier protein] + Donor-H2 <=> CoA + 2 CO2 + ACP + Acceptor + Terminal-Olefins
  unnamed reaction, rxn47451; MetaCyc RXN-13260; not balanced as written (CPDFORMERROR)
H2O + 2-Oxopropanal => H+ + 1,1-dihydroxypropan-2-one
  unnamed reaction, rxn47452; dG'0 -6.5 +/- 0.8 kcal/mol (Group contribution); MetaCyc RXN-17626
(3R)-hydroxy-5-trans-dodecenoyl-CoA <=> H2O + (2E,5E)-dodeca-2,5-dienoyl-CoA
  unnamed reaction, rxn47453; dG'0 0.6 +/- 0.4 kcal/mol (eQuilibrator); MetaCyc RXN-14801
ATP + ACP + Fatty-Acids <=> PPi + AMP + Acyl-[acyl-carrier protein]
  unnamed reaction, rxn47455; MetaCyc RXN-16723; not balanced as written (MI:C:-9/H:-18/N:-2/O:-7/P:-1|CI:1)
O2 + Reduced flavin + N-debenzoyl-(3'-RS)-2'-deoxytaxol <=> H2O + H+ + Flavin + 3'-N-Debenzoyltaxol
  unnamed reaction, rxn47456; MetaCyc RXN-11851
O2 + 2 H+ + CPD3DJ-82 + 2 FERROCYTOCHROME-B5 <=> 2 H2O + Ceramide + 2 FERRICYTOCHROME-B5
  unnamed reaction, rxn47461; MetaCyc RXN-16332
H+ + Carboxyphthiodiolenones <=> CO2 + Phthiodiolenone-A
  unnamed reaction, rxn47462; MetaCyc RXN-17269
Acetyl-CoA + Blasticidin S <=> CoA + H+ + N-acetylblasticidin S
  unnamed reaction, rxn47463; dG'0 -5.2 +/- 0.5 kcal/mol (eQuilibrator); MetaCyc RXN-15940
O2 + NADH-P-OR-NOP + 2 9-hydroxyrubrofusarin <=> 2 H2O + H+ + NAD-P-OR-NOP + dimeric 9-hydroxyrubrofusarin
  unnamed reaction, rxn47465; MetaCyc RXN-16925
O2 + Reduced flavin + 4,4-dimethyl-14alpha-hydroxymethyl-5alpha-cholesta-8,24-dien-3beta-ol <=> 2 H2O + H+ + Flavin + 4,4-dimethyl-14alpha-formyl-5alpha-cholesta-8,24-dien-3beta-ol
  14-hydroxylanosterol 14-dehydrogenase, rxn47466; MetaCyc RXN66-304
H+ + GFP + CPD-20235 <=> Coelenteramides
  unnamed reaction, rxn47467; MetaCyc RXN-18867; not balanced as written (CPDFORMERROR)
S-Adenosyl-L-methionine + (31R)-8-ethyl-12-methylbacteriochlorophyllide d <=> S-Adenosyl-homocysteine + H+ + (31R)-8-ethyl-12-methylbacteriochlorophyllide c
  unnamed reaction, rxn47469; MetaCyc RXN-17441
Pyruvate + H+ + (E)-non-3-en-2-one => CO2 + (S)-3-pentanylhexane-2,5-dione
  unnamed reaction, rxn47470; MetaCyc RXN-15770
S-Adenosyl-L-methionine + (R)-Nicotine <=> S-Adenosyl-homocysteine + N-methylnicotinium ion
  unnamed reaction, rxn47472; MetaCyc RXN66-82
(nothing) => L-methylmalonyl-CoA
  unnamed reaction, rxn47473; MetaCyc METHYLMALONYL-COA-EPIM-RXN; not balanced as written (MI:C:-25/H:-35/N:-7/O:-19/P:-3/S:-1|CI:5)
3,6-dideoxy-D-xylo-hexose <=> Abequose
  unnamed reaction, rxn47474; dG'0 0.0 +/- 0.0 kcal/mol (eQuilibrator); MetaCyc RXN-15220
H2O + Man9GlcNAc2-proteins <=> beta-D-Mannose + Man8-GlcNAc2-protein-A123B12
  unnamed reaction, rxn47475; MetaCyc RXN-18922
ACP + 4-hydroxybenzoyl-adenylate <=> AMP + H+ + 4-Hydroxybenzoyl-pks15
  unnamed reaction, rxn47477; MetaCyc RXN-17210; not balanced as written (MI:C:3/H:4/N:1/O:1/R:1|CI:2)
beta-D-Galactosyl-1,4-N-acetyl-D-glucosaminyl-glycoprotein + GDP-beta-L-fucose <=> GDP + H+ + Type-2-H-Antigen
  unnamed reaction, rxn47478; MetaCyc RXN-18235; Rhea 50668, 50669, 50670, 50671
O2 + 2 H+ + (11E)-Tetradecenoyl-CoA + 2 FERROCYTOCHROME-B5 <=> 2 H2O + 2 FERRICYTOCHROME-B5 + (9Z,11E)-tetradec-9,11-dienoyl-CoA
  unnamed reaction, rxn47480; MetaCyc RXN-16547
H2O + sulfinylidenemethanethione <=> H+ + S + monothiocarbonate
  unnamed reaction, rxn47481; MetaCyc RXN-19032
12(S)-HPETE => (5Z,8Z,14Z)-(10R,11S,12S)-10-hydroxy-11,12-epoxyicosa-5,8,14-trienoate
  unnamed reaction, rxn47482; MetaCyc RXN-14951; Rhea 37951, 37952, 37953, 37954
H2O + Man6GlcNAc2-protein-A12B1 <=> beta-D-Mannose + Mannosyl5-N-Glycans
  unnamed reaction, rxn47484; MetaCyc RXN-18928
H2O + GlcNAc-1-6-anhydro-MurNAc-pentapeptide <=> D-Alanine + CPD0-1176
  unnamed reaction, rxn47485; MetaCyc RXN-15275
H2O + Beta-D-glucosides <=> D-Glucose + Non-Glucosylated-Glucose-Acceptors
  unnamed reaction, rxn47486; MetaCyc 3.2.1.21-RXN
S-Adenosyl-L-methionine + Precorrin 6B <=> CO2 + S-Adenosyl-homocysteine + precorrin-7
  unnamed reaction, rxn47487; MetaCyc RXN-13824
NAD + Tetrahydrobiopterin <=> NADH + H+ + 7,8-Dihydrobiopterin
  unnamed reaction, rxn47488; MetaCyc RXN-7909
NADPH + H+ + dechloro-dehydrogriseofulvin <=> NADP + dechlorogriseofulvin
  dechloro-dehydrogriseofulvin dehydrogenase, rxn47489; dG'0 1.3 +/- 0.7 kcal/mol (eQuilibrator); MetaCyc RXN-16546
H2O + O-Carbamoyl-deacetylcephalosporin C + Acceptor <=> 7a-Hydroxy-o-carbamoyl-deacetylcephalosporin C + Donor-H2
  unnamed reaction, rxn47490; MetaCyc RXN-8811; not balanced as written (CPDFORMERROR)
(4S,5E,7Z,10Z,13Z,15E,17R,19Z)-4-hydroperoxy17-hydroxydocosa-5,7,10,13,15,19-hexaenoate => H2O + 4,5-epoxy-17R-hydroxy-6E,8E,10Z,13Z,15E19Z-docosahexaenoate
  unnamed reaction, rxn47491; MetaCyc RXN66-504
UDP-2-acetamido-2,6-dideoxy-beta-L-arabino-hexos-4-ulose <=> UDP-2-acetamido-2,6-dideoxy-beta-L-lyxo-4-hexulose
  unnamed reaction, rxn47492; dG'0 0.0 +/- 0.0 kcal/mol (eQuilibrator); MetaCyc RXN-14759; Rhea 30831, 30832, 30833, 30834
NH3 + phosphoribulosylformimino-AICAR-phosphate => H2O + H+ + D-erythro-imidazol-glycerol-phosphate + AICAR
  unnamed reaction, rxn47493; MetaCyc RXN-17900; Rhea 45184, 45185, 45186, 45187; not balanced as written (MI:-:2)
2 O2 + 2 Reduced flavin + 3-benzyl-6-(hydroxymethyl)-DKP <=> 2 H2O + 2 H+ + 2 Flavin + 3-benzyl-3,6-dihydroxy-6-(hydroxymethyl)-DKP
  cyclo(L-Phe-L-Ser) monooxygenase, rxn47495; MetaCyc RXN-15679
H+ + CPD-18266 <=> ACP + SMA93
  unnamed reaction, rxn47496; MetaCyc RXN-16933; not balanced as written (CI:-1)
O2 + 2 Reduced flavin + strictosamide ketolactam <=> 3 H2O + 2 H+ + 2 Flavin + Pumiloside
  unnamed reaction, rxn47497; MetaCyc RXN-14030
S-ubiquitinyl-UAP-E1-L-cysteine <=> S-ubi-N-term-specific-UCP-E2-L-cysteine
  unnamed reaction, rxn47498; MetaCyc RXN-15563
O2 + 2 H+ + 4alpha-hydroxymethyl-stigmasta-7,24(241)-dien-3beta-ol + 2 FERROCYTOCHROME-B5 <=> 2 H2O + 4alpha-formyl-stigmasta-7,24(241)-dien-3beta-ol + 2 FERRICYTOCHROME-B5
  unnamed reaction, rxn47499; MetaCyc RXN-11936
Malonyl-CoA + 2,5-dimethyl-4-hydroxy-3(2H)-furanone 6'O-malonyl-beta-D-glucopyranoside <=> CoA + 2,5-dimethyl-4-hydroxy-3(2H)-furanone 6'O-malonyl-beta-D-glucopyranoside
  unnamed reaction, rxn47500; dG'0 0.7 +/- 0.6 kcal/mol (eQuilibrator); MetaCyc RXN-16210
H+ + Malonyl-CoA + Donor-H2 + Heptadecanoyl-ACPs <=> CoA + 2 CO2 + ACP + Acceptor + 1-octadecene
  unnamed reaction, rxn47503; MetaCyc RXN-13259; not balanced as written (CPDFORMERROR)
H2O + IGFBP4 <=> 2 Peptides-holder
  unnamed reaction, rxn47504; MetaCyc RXN-11688; not balanced as written (CPDFORMERROR)
ATP + L-Valine + Rhizocticin A <=> ADP + Phosphate + H+ + L-Val-L-Arg-APPA
  rhizoctricin A-valine ligase, rxn47505; MetaCyc RXN-15549
H+ + 4-[(Z)-2-aminoethenyl]phenol => 4-(2-iminoethyl)phenol
  unnamed reaction, rxn47506; MetaCyc RXN-15196
NADPH + Butachlor <=> NADP + H+ + Phthalate + BHT + UNKNOWN
  unnamed reaction, rxn47507; MetaCyc RXN-17537; not balanced as written (CPDFORMERROR)
2 H2O + 9S-RRNA <=> 5S-rRNAs + 2 rRNA-fragments
  unnamed reaction, rxn47508; MetaCyc RXN0-6522; not balanced as written (CPDFORMERROR)
O2 + 2 H+ + Canthaxanthin + 2 Reduced-ferredoxins <=> H2O + Adonirubin + 2 Oxidized-ferredoxins
  unnamed reaction, rxn47510; MetaCyc RXN-8186
CDPcholine + 1-acyl-2-oleoyl-glyceride <=> CMP + H+ + 1-ACYL-2-OLEOYL-SN-GLYCERO-3-PHOSPHOCHOL
  unnamed reaction, rxn47511; MetaCyc RXN-19426
H2O + methylthioacryloyl-CoA <=> 3-hydroxy-3-(methylsulfanyl)propanoyl-CoA
  unnamed reaction, rxn47512; dG'0 -0.6 +/- 0.4 kcal/mol (eQuilibrator); MetaCyc RXN-16010; Rhea 45148, 45149, 45150, 45151
2 ETF-Oxidized + PltL-L-proline <=> H+ + 2 ETF-Reduced + PltL-pyrrole-2-carboxylate
  unnamed reaction, rxn47513; MetaCyc RXN-19066
Malonyl-acyl-carrierprotein- + a cis,cis-delta15,27-C46:2-[acp] <=> CO2 + ACP + a cis,cis-delta17,29-3-oxo-C48:2-[acp]
  cis,cis-delta17,29-3-oxo-C48:2-[acyl-carrier protein] synthase, rxn47514; MetaCyc RXN1G-660
H+ + Phenolcarboxyphthiodiolenones <=> CO2 + Phenolphthiodiolenone-A
  unnamed reaction, rxn47515; MetaCyc RXN-17270
Glycerol-3-phosphate + 22-hydroxy-docosanoyl-CoA <=> CoA + 1-lyso-2-C22:0-omega-hydroxyl-phosphatidic acid
  unnamed reaction, rxn47519; dG'0 1.2 +/- 0.6 kcal/mol (eQuilibrator); MetaCyc RXN-13803
5-Dephospho-DNA + DNA-with-3-prime-pp-5-prime-G-cap <=> H+ + GMP + DNA-N
  unnamed reaction, rxn47520; MetaCyc RXN-17907
O2 + Perillyl alcohol + Reduced flavin <=> 2 H2O + H+ + Flavin + (-)-perillyl aldehyde
  unnamed reaction, rxn47521; MetaCyc RXN-18735
O2 + 2 H+ + Cholestenone + 2 Reduced-ferredoxins <=> H2O + 3-oxocholest-4-en-26-ol + 2 Oxidized-ferredoxins
  unnamed reaction, rxn47522; MetaCyc RXN-12848
H2O + 2 H+ + 2 Acceptor + 4-DMA L-abrine <=> CO2 + chanoclavin + 2 Donor-H2
  unnamed reaction, rxn47523; MetaCyc RXN-11389; not balanced as written (CPDFORMERROR)
NADH + O2 + H+ + n-pentane => H2O + NAD + 1-Pentanol
  unnamed reaction, rxn47524; MetaCyc RXN-17640
H+ + 2-Hydroxylamino-4,6-dinitrotoluene + Donor-H2 <=> H2O + 2-Amino-4,6-dinitrotoluene + Acceptor
  2-hydroxylamino-4,6-dinitrotoluene hydroxylaminoreductase, rxn47525; MetaCyc RXN-9744; not balanced as written (CPDFORMERROR)
5 NADPH + 4 S-Adenosyl-L-methionine + Acetyl-CoA + 6 H+ + 6 Malonyl-CoA + ACP <=> 5 H2O + 5 NADP + 7 CoA + 6 CO2 + 4 S-Adenosyl-homocysteine + CPD-18059
  unnamed reaction, rxn47526; MetaCyc RXN-16738; not balanced as written (CI:1)
13 NADPH + Acetyl-CoA + 21 H+ + 9 Malonyl-CoA <=> 8 H2O + 13 NADP + 10 CoA + 9 CO2 + Eicosapentaenoic acid
  unnamed reaction, rxn47527; MetaCyc RXN-13431
Plastoquinol-9 + Acceptor <=> Plastoquinone A + Donor-H2
  unnamed reaction, rxn47529; MetaCyc RXN-15337; not balanced as written (CPDFORMERROR)
H2O + D-xylono-1,4-lactone 5-phosphate => H+ + 5-phospho-D-xylonate
  unnamed reaction, rxn47530; dG'0 -6.7 +/- 0.6 kcal/mol (eQuilibrator); MetaCyc RXN-19752; Rhea 52644, 52645, 52646, 52647
UDP-glucose + Apigenin => UDP + 2 H+ + Vitexin
  unnamed reaction, rxn47531; MetaCyc RXN-9704
H2O + Glucobrassicin <=> D-Glucose + H+ + indol-3-ylacetothiohydroxamate-O-sulfonate
  unnamed reaction, rxn47532; MetaCyc RXN-1444
Laudanosine => (S)-tetrahydropapaverine
  unnamed reaction, rxn47533; MetaCyc RXN-14871; not balanced as written (MI:C:-1/H:-2)
H2O + S-(2-chlorocarboxymethyl)-glutathione <=> Glyoxalate + GSH + H+ + Cl-
  unnamed reaction, rxn47534; MetaCyc RXN-19612
H2O + 2 Octanoyl-CoA <=> 2 CoA + H+ + (2R)-2-hexyl-3-oxodecanoate
  unnamed reaction, rxn47535; dG'0 -0.5 +/- 0.7 kcal/mol (eQuilibrator); MetaCyc RXN-18568
Myxol + GDP-beta-L-fucose <=> GDP + H+ + myxol-2' fucoside
  unnamed reaction, rxn47537; dG'0 -2.6 +/- 0.6 kcal/mol (eQuilibrator); MetaCyc RXN-10647
2 H+ + 3-Prime-Phosphate-Terminated-RNAs + RNA-Ligase-L-histidine-guanylate <=> Protein-Histidines + RNA-with-3-prime-pp-5-prime-G-cap
  unnamed reaction, rxn47538; MetaCyc RXN-17936
Ethanol + Long-Chain-Acyl-CoAs <=> CoA + Long-Chain-Acyl-Ethyl-Esters
  ethanol-long-chain acyl CoA acyltransferase, rxn47539; MetaCyc RXN-12639
NADP + Phenolphthiotriol <=> NADPH + H+ + Phenolphthiodiolone
  unnamed reaction, rxn47540; MetaCyc RXN-17240
O2 + Castasterone + Reduced flavin <=> H2O + H+ + Brassinolide + Flavin
  unnamed reaction, rxn47541; MetaCyc RXN-720
O2 + Decanoyl-ACP <=> H2O2 + Trans-D2-decenoyl-ACPs
  unnamed reaction, rxn47543; MetaCyc RXN-18461
O2 + 2 H+ + 1-(9Z-octadecenoyl)-2-(9Z,12Z,15Z-octadecatrienoyl)-sn-glycero-3-phosphocholine + 2 FERROCYTOCHROME-B5 <=> 2 H2O + 1-(9Z,12Z-octadecadienoyl)-2-(9Z,12Z,15Z-octadecatrienoyl)-sn-glycero-3-phosphocholine + 2 FERRICYTOCHROME-B5
  unnamed reaction, rxn47544; MetaCyc RXN-8324
H2O2 + indol => H2O + Indolin-2-one
  unnamed reaction, rxn47545; MetaCyc RXN-16823
O2 + Reduced flavin + 3,4,15-triacetoxyscirpenol <=> H2O + H+ + Flavin + 3-acetylneosolaniol
  unnamed reaction, rxn47546; MetaCyc RXN-17040
(24R)-24-Methylcycloarta-25-en-3-beta-ol <=> 4alpha, 14alpha-dimethyl ergosta-8,25(27)-dienol
  unnamed reaction, rxn47547; MetaCyc RXN-13879; not balanced as written (MI:C:-1/H:-2)
NAD + (R)-phenyllactate <=> NADH + H+ + Phenylpyruvate
  unnamed reaction, rxn47548; MetaCyc RXN-10816
O2 + Donor-H2 + hydroxydeoxyflexixanthin <=> H2O + Acceptor + dihydroxydeoxyflexixanthin
  unnamed reaction, rxn47549; MetaCyc RXN-19181; not balanced as written (CPDFORMERROR)
O2 + Reduced flavin + N-hydroxypentahomomethionine <=> H2O + H+ + Flavin + N,N-dihydroxypentahomomethionine
  unnamed reaction, rxn47550; MetaCyc RXN-13004
H2O + (2E)-3-methyl-4,6-dioxohept-2-enedioate => Pyruvate + H+ + Citraconate
  unnamed reaction, rxn47552; MetaCyc RXN-16948
Methyl chloride + Donor-H2 <=> H+ + Cl- + Methane + Acceptor
  unnamed reaction, rxn47553; MetaCyc RXN-8410; not balanced as written (CPDFORMERROR)
H2O + 1-(9Z-octadecenoyl)-2-hexadecanoyl-3-O-beta-D-galactosyl-sn-glycerol => H+ + Oleate + 2-hexadecanoyl-3-O-beta-D-galactosyl-sn-glycerol
  unnamed reaction, rxn47554; dG'0 -5.7 +/- 0.6 kcal/mol (eQuilibrator); MetaCyc RXN-14912
S-Adenosyl-L-methionine + Donor-H2 + 1-(2-N-acetamidomethylphosphonato) 5-phospho-alpha-D-ribose <=> L-Methionine + H+ + 5'-Deoxyadenosine + Acceptor + 5-phospho-alpha-D-ribosyl 1,2-cyclic phosphate + N-methylacetamide
  unnamed reaction, rxn47555; MetaCyc RXN-17956; not balanced as written (CPDFORMERROR)
O2 + Donor-H2 + 4'-hydroxy-4,4'-diapolycopen-4-al <=> H2O + Acceptor + 4',4'-dihydroxy-4,4'-diapolycopen-4-al
  unnamed reaction, rxn47556; MetaCyc RXN-18991; not balanced as written (CPDFORMERROR)
Glucosaminate <=> H2O + (2Z,4S,5R)-2-amino-4,5,6-trihydroxyhex-2-enoate
  unnamed reaction, rxn47557; dG'0 -0.4 +/- 0.5 kcal/mol (eQuilibrator); MetaCyc RXN-15571; Rhea 49536, 49537, 49538, 49539
CPD-19942 <=> H2O + CPD-19940
  unnamed reaction, rxn47558; MetaCyc RXN-18652
Malonyl-acyl-carrierprotein- + a cis-delta9-C28:1-[acp] <=> CO2 + ACP + a cis-delta11-3-oxo-C30:1-[acp]
  cis-delta11-3-oxo-C30:1-[acyl-carrier protein] synthase, rxn47559; MetaCyc RXN1G-138
O2 + Sakuranetin + Reduced flavin <=> H2O + H+ + Flavin + 5,6-dihydroxy-2-(4-hydroxyphenyl)-7-methoxy-3,4-
  unnamed reaction, rxn47560; MetaCyc RXN-14754
O2 + beta-Amyrin + Reduced flavin <=> H2O + H+ + Flavin + 30-hydroxy-beta-amyrin
  unnamed reaction, rxn47561; MetaCyc RXN-13489
2 mycocerosyl-MAS + Phenolphthiocerols <=> 2 ACP + CPD-18669
  unnamed reaction, rxn47562; MetaCyc RXN-17258; not balanced as written (MI:C:-6/H:-8/N:-2/O:-2/R:-2|CI:-4)
Tryptamine + Secologanate => H2O + (3alphaS,21S)-strictosidinate
  unnamed reaction, rxn47563; MetaCyc RXN-19641
L-Glutamine + N-acetyl-L-glutaminyl-L-glutamine <=> L-Glutamate + (2S)-2-[[(2S)-2-acetamido-5-amino-5-oxopentanoyl]amino]pentanediamide
  unnamed reaction, rxn47564; dG'0 -1.3 +/- 0.6 kcal/mol (eQuilibrator); MetaCyc RXN-13456
O2 + 2 H+ + 1-(9Z,12Z-octadecadienoyl)-2-(7Z,10Z-hexadecadienoyl)-3-O-beta-D-galactosyl-sn-glycerol + 2 Reduced-ferredoxins <=> 2 H2O + 1-(9Z,12Z,15Z-octadecatrienoyl)-2-(7Z,10Z-hexadecadienoyl)-3-O-beta-D-galactosyl-sn-glycerol + 2 Oxidized-ferredoxins
  unnamed reaction, rxn47566; MetaCyc RXN-8299
NADPH + O2 + H+ + Diatoxanthin => H2O + NADP + Diadinoxanthin
  unnamed reaction, rxn47567; MetaCyc RXN-19202
NADPH + 2 H+ + Formylphosphonate => NADP + Hydroxymethylphosphonate
  unnamed reaction, rxn47568; MetaCyc RXN-10836
H2O + CPD-17927 <=> D-Alanine + CPD-17926
  unnamed reaction, rxn47569; MetaCyc RXN-16649
2 O2 + 2 Reduced flavin + trans-ABA alcohol <=> 3 H2O + 3 H+ + 2 Flavin + 2-trans-ABA
  unnamed reaction, rxn47570; MetaCyc RXN4FS-23
PPi + F390-G => GTP + coenzyme F420-2
  unnamed reaction, rxn47571; MetaCyc RXN-18273
H2O + 22E-ergosta-5,7,22-trien-3beta-yl (9Z)-octadec-9-enoate => H+ + Oleate + Ergosterol
  ergosterol esterase, rxn47572; dG'0 -7.2 +/- 0.6 kcal/mol (eQuilibrator); MetaCyc RXN-15135
H2O + Cyanidin 3,7-di-O-beta-D-glucoside <=> D-Glucose + Cyanidin 3-O-glucoside
  cyanidin 3,7-diglucoside beta-glucosidase, rxn47574; MetaCyc RXN-14435
O2 + 2 H+ + 2 Reduced-ferredoxins + 2-Palmitoyl-L-Phosphatidate <=> 2 H2O + 2 Oxidized-ferredoxins + 2-Palmitoleoyl-L-Phosphatidate
  unnamed reaction, rxn47576; MetaCyc RXN-16035
H2O + Monoacylglycerols <=> H+ + Glycerol + Fatty-Acids
  unnamed reaction, rxn47578; MetaCyc RXN-19280; not balanced as written (CPDFORMERROR)
(3R)-11-cis-3-hydroxyretinal + Retinoid-binding-proteins <=> 3R-11-cis-3-hydroxyretinal-RBPs
  unnamed reaction, rxn47579; MetaCyc RXN-13356; not balanced as written (CPDFORMERROR)
O2 + 3-Hydroxybenzyl alcohol + Reduced flavin <=> H2O + H+ + Gentisyl alcohol + Flavin
  unnamed reaction, rxn47580; MetaCyc RXN-15473
3 H2O + Acceptor + DsrC-trisulfides <=> 2 H+ + Sulfite + Donor-H2 + DsrC-L-Cysteine
  unnamed reaction, rxn47581; MetaCyc RXN-17803; not balanced as written (CPDFORMERROR)
O2 + Pseudobaptigenin + Reduced flavin <=> H2O + H+ + Flavin + 2',7-Dihydroxy-4',5'-methylenedioxyisoflavone
  unnamed reaction, rxn47582; MetaCyc RXN-3765
H+ + Octanoyl-CoA + 2-(hydroxylamino)benzoylacetate => H2O + CoA + CO2 + 2-Heptyl-4-hydroxyquinoline-N-oxide
  unnamed reaction, rxn47583; MetaCyc RXN-17715
O2 + 2-Oxoglutarate + an-iNisup1sup-ethyladenine-in-DNA <=> CO2 + Succinate + H+ + Acetaldehyde + DNA-Adenines
  unnamed reaction, rxn47584; MetaCyc RXN0-986
6-hydroxy-2-[(4-glucosyl-hydroxyphenyl)methyl]-1-benzofuran-3-one => H2O + hispidol-4'-O-beta-D-glucoside
  unnamed reaction, rxn47585; dG'0 -12.7 +/- 0.6 kcal/mol (eQuilibrator); MetaCyc RXN-16234
(3R)-4-(2-aminophenyl)-3-hydroxy-2,4-dioxobutanoate => H2O + 3-hydroxykynurenate
  unnamed reaction, rxn47586; MetaCyc RXN-17151
a nascent peptidoglycan with L,D cross links (meso-diaminopimelate containing) <=> H+ + Bactoprenyl diphosphate + a mature peptidoglycan with L,D cross-links (meso-diaminopimelate containing)
  unnamed reaction, rxn47587; MetaCyc RXN-16690
H+ + Aminated-Amine-Donors + cytosyl-4'-dehydro-beta-D-glucuronate <=> Deaminated-Amine-Donors + cytosyl-4'-amino-beta-D-glucuronate
  unnamed reaction, rxn47588; MetaCyc RXN-15929; not balanced as written (CI:-1)
NAD => Nicotinamide + N1-(beta-D-ribosyl)adenosine 5'(P1),5''(P2)-cyclic diphosphate
  unnamed reaction, rxn47591; MetaCyc RXN-13872
Oxaloacetate + (R)-2-Hydroxyglutarate <=> 2-Oxoglutarate + D-Malate
  unnamed reaction, rxn47593; MetaCyc RXN-18433; Rhea 51612, 51613, 51614, 51615
O2 + 1,5-Anhydro-D-mannitol + Reduced flavin <=> H2O + H+ + D-Mannose + Flavin
  unnamed reaction, rxn47594; MetaCyc RXN-13064
O2 + 2 H+ + Spirilloxanthin + 2 Reduced-ferredoxins <=> H2O + 2 Oxidized-ferredoxins + 2-hydroxyspirilloxanthin
  unnamed reaction, rxn47595; MetaCyc RXN-15626
H2O + 3-(4-deoxy-beta-D-gluc-4-enuronosyl)-2-O-sulfate-N-acetyl-D-galactosamine <=> N-acetyl-D-galactosamine + 5-dehydro-4-deoxy-2-O-sulfo-D-glucuronate
  unnamed reaction, rxn47596; MetaCyc RXN-14021
beta-Glucogallin + 1-O,2-O,6-O-Trigalloyl-beta-D-glucose <=> D-Glucose + 1,2,3,6-Tetrakis-O-galloyl-beta-D-glucose
  unnamed reaction, rxn47598; dG'0 -0.2 +/- 0.3 kcal/mol (eQuilibrator); MetaCyc RXN-8717
S-Adenosyl-L-methionine + Myricetin <=> S-Adenosyl-homocysteine + H+ + 7-O-methylmyricetin
  unnamed reaction, rxn47600; MetaCyc RXN-13910
2-Amino-5-oxohexanoate => H2O + H+ + 1-pyrroline-2-methyl-5-carboxylate
  unnamed reaction, rxn47601; MetaCyc RXN-18501
Phenoxyacetate + Penicillin G <=> Penicillin V + Phenylacetic acid
  unnamed reaction, rxn47602; dG'0 1.0 +/- 0.3 kcal/mol (eQuilibrator); MetaCyc RXN-17100
(3E,5E,7E,10R,12Z,14E,17R,18S,22S)-22-ethyl-10,18-dihydroxy-17-methyl-1-oxacyclodocosa-3,5,7,12,14-pentaene-2,16-dione => (2R,3aS,5aS,10S,14S,15R,18aS,18bR)-10-ethyl-2,14-dihydroxy-15-methyl-1H,2H,3H,3aH,5aH,8H,10H,11H,12H,13H,14H,15H,16H,18aH,18bH-indeno[5,4-e]oxacyclopentadecane-8,16-dione
  unnamed reaction, rxn47603; MetaCyc RXN-13628
(E)-6'-hydroxyferulate <=> (Z)-6'-hydroxyferulate
  unnamed reaction, rxn47605; dG'0 0.0 +/- 0.0 kcal/mol (eQuilibrator); MetaCyc RXN-14070
Protein-L-lysine + S-SAMP-SAP-E1-L-cysteine <=> H+ + L-Cysteine-Desulfurases + PROTEIN-N-UBIQUITYL-LYSINE
  unnamed reaction, rxn47606; MetaCyc RXN-18692
2-chloro-2-(4-chloro-5-oxo-2H-furan-2-yl)acetate => H+ + 2,5-Dichloro-cis,cis-muconate
  unnamed reaction, rxn47607; MetaCyc RXN-18360
Phenylacetyl-CoA + 6-Aminopenicillanate <=> CoA + Penicillin G
  unnamed reaction, rxn47608; dG'0 -6.8 +/- 0.5 kcal/mol (eQuilibrator); MetaCyc RXN-17062
NADP + dTDP-beta-L-daunosamine <=> NADPH + H+ + dTDP-3-amino-4-dehydro-2,3,6-trideoxy-beta-L-glucose
  unnamed reaction, rxn47610; dG'0 2.0 +/- 0.4 kcal/mol (eQuilibrator); MetaCyc RXN-18003
O2 + 2 H+ + 1,2-(9Z,12Z-octadecadienoyl)-3-O-[alpha-D-galactosyl-(1->6)-O-beta-D-galactosyl]-sn-glycerol + 2 Reduced-ferredoxins <=> 2 H2O + 1-18:3-2-18:2-digalactosyldiacylglycerol + 2 Oxidized-ferredoxins
  unnamed reaction, rxn47611; MetaCyc RXN-8310
GTP + 3-Hydroxy-Terminated-DNAs + 5-Phospho-terminated-DNAs <=> PPi + GMP + DNA-N
  unnamed reaction, rxn47612; MetaCyc RXN-15713
H2O + O2 + S-trans-1-propenyl-L-cysteine <=> H2O2 + PRENSCO
  unnamed reaction, rxn47613; MetaCyc RXN-8910
H+ + CPD-17794 <=> ACP + 2-(2,4-dihydroxy-6-methylbenzoyl)benzene-1,3,5-triol
  unnamed reaction, rxn47616; MetaCyc RXN-16532; not balanced as written (CI:-1)
(E)-2-(4-hydroxyphenyl)-N-(sulfonatooxy)ethenimidothioate => Sulfate + 4-hydroxybenzyl isothiocyanate
  unnamed reaction, rxn47617; MetaCyc RXN-18765
ATP + p-his-tRNAS + Pre-tRNA-5-prime-half-molecules-2P <=> PPi + AMP + 2-phospho-ligated-tRNA
  unnamed reaction, rxn47622; MetaCyc RXN-17941
Glycine + 3-phenylpropionyl-CoA <=> CoA + H+ + 2-(3-phenylpropanamido)acetate
  unnamed reaction, rxn47624; dG'0 -4.5 +/- 0.7 kcal/mol (eQuilibrator); MetaCyc RXN-15657
kdo2-lipid a + L-1-PHOSPHATIDYL-ETHANOLAMINE <=> 1,2-Diacyl-sn-glycerol + phosphoethanolamine KDO(2)-lipid (A)
  unnamed reaction, rxn47625; MetaCyc RXN-16286
Pelargonidin 3-glucoside + 1-O-beta-D-malylglucose <=> D-Glucose + pelargonidin 3-O-(6"-O-malyl-beta-D-glucoside)
  pelargonidin 3-O-glucoside 6"-)-malyltransferase, rxn47626; dG'0 -1.9 +/- 0.4 kcal/mol (eQuilibrator); MetaCyc RXN-14444
H2O + 1-Oleylglycerol => H+ + Glycerol + Oleate
  unnamed reaction, rxn47627; dG'0 -6.7 +/- 0.7 kcal/mol (eQuilibrator); MetaCyc RXN-15089
Adenosylcobinamide-GDP + N1-(5'-phospho-alpha-D-ribosyl)-benzimidazole <=> H+ + GMP + Coalpha-[alpha-(benzimidazolyl)]-Cobeta-adenosylcobamide 5'-phosphate
  unnamed reaction, rxn47628; MetaCyc RXN-19302